S-adenosylmethioninamine biosynthesis in Clostridium kluyveri (strain NBRC 12016)

Class: Amine and polyamine biosynthesis

Sub-pathway: S-adenosylmethioninamine from S-adenosyl-L-methionine
Step 1 of 1: S-adenosylmethionine decarboxylase proenzyme, gene speH (CKR_1458), UniProt B9E1Y4, EC 4.1.1.50
  S-adenosyl-L-methionine + H(+) = S-adenosyl 3-(methylsulfanyl)propylamine + CO2 [RHEA:15981]
  Cofactors: pyruvate
  Evidence for the pathway: by sequence model
